One subsystem of iEC1356_Bl21DE3, a genome-scale metabolic model of Escherichia coli BL21(DE3): 9 reactions and 10 genes.
The model file names no subsystems; reactions are grouped by the subsystem or pathway that their identifiers have in BiGG, VMH, KEGG or MetaCyc, so a group may be only a fragment of its pathway.

1. Glycolaldehyde dehydrogenase, EC 1.2.1.21
   Glycolaldehyde + H2O + NAD+ -> Glycolate + 2 H+ + NADH  (cytosol)
   Genes: ECD_RS07310
   Rhea 20004, 20002; KEGG R01333; MetaNetX MNXR100060

2. Formate-tetrahydrofolate ligase, EC 6.3.4.3
   ATP + Formate + 5,6,7,8-Tetrahydrofolate -> 10-Formyltetrahydrofolate + ADP + Phosphate  (cytosol)
   Rhea 20221, 20223; KEGG R00943; MetaNetX MNXR99672

3. Formyltetrahydrofolate deformylase, EC 3.5.1.10
   10-Formyltetrahydrofolate + H2O -> Formate + H+ + 5,6,7,8-Tetrahydrofolate  (cytosol)
   Genes: ECD_RS06445
   Rhea 19833, 19835; KEGG R00944; MetaNetX MNXR99669

4. Glycine Cleavage System, EC 1.4.4.2, 1.8.1.4, 2.1.2.10
   Glycine + NAD+ + 5,6,7,8-Tetrahydrofolate -> CO2 + 5,10-Methylenetetrahydrofolate + NADH + Ammonium  (cytosol)
   Genes: ECD_RS14305 and ECD_RS14300 and ECD_RS14310 and ECD_RS00605
   Rhea 27760, 27759; KEGG R01221; MetaNetX MNXR100330

5. Methylenetetrahydrofolate dehydrogenase (NADP), EC 1.5.1.5
   5,10-Methylenetetrahydrofolate + NADP+ <-> 5,10-Methenyltetrahydrofolate + NADPH  (cytosol)
   Genes: ECD_RS02490
   Rhea 22814, 22813; KEGG R01220; MetaNetX MNXR101749

6. Methenyltetrahydrofolate cyclohydrolase, EC 3.5.4.9, 1.5.1.15
   H2O + 5,10-Methenyltetrahydrofolate <-> 10-Formyltetrahydrofolate + H+  (cytosol)
   Genes: ECD_RS02490
   Rhea 23701, 23700; KEGG R01655; MetaNetX MNXR101748

7. Tetrahydrofolate aminomethyltransferase, EC 2.1.2.10
   H2O + 5,10-Methenyltetrahydrofolate -> 5-Formyltetrahydrofolate + H+  (cytosol)
   Genes: ECD_RS12700
   Rhea 34770, 34769; KEGG R02300; MetaNetX MNXR99614

8. Aminomethyltransferase, EC 2.1.2.10
   5-Formyltetrahydrofolate + H+ -> H2O + 5,10-Methenyltetrahydrofolate  (cytosol)
   Genes: ECD_RS14340
   Rhea 34770, 34769; KEGG R02300; MetaNetX MNXR99614

9. 5,10-methylenetetrahydrofolate reductase (NADH), EC 1.5.1.20
   2 H+ + 5,10-Methylenetetrahydrofolate + NADH -> 5-Methyltetrahydrofolate + NAD+  (cytosol)
   Genes: ECD_RS20065
   Rhea 19822, 19823; KEGG R07168; MetaNetX MNXR101751

Subsystem: Folate Metabolism